Ncstn
Organism: Mus musculus
Protein name: Nicastrin

Ligands in cell-cell communication lists:
- App (Amyloid-beta precursor protein): listed by Baccin 2020, Cain 2020, CellTalkDB, LIANA mouse consensus, NicheNet v1, OmniPath ligrecextra, Skelly 2018; predicted; membrane ligand; curators' verdict: incorrect; PMID 10993067, 12011466, 30630874
- Psen1 (Presenilin-1): listed by Cain 2020, CellTalkDB, LIANA mouse consensus, NicheNet v1, OmniPath ligrecextra, Skelly 2018; PMID 10993067, 12603837, 17145710, 30598546, 18201567, 37759382, 16641999, 36272978, 38349793, 30630874, 26623517, 30559186, 33373587, 26280335, 29611543, 28351972
- Calr (Calreticulin): listed by NicheNet v1; predicted
- Cdh1 (Cadherin-1): listed by NicheNet v1; predicted
- Copa (Coatomer subunit alpha): listed by NicheNet v1; predicted
- Itgb1 (Integrin beta-1): listed by NicheNet v1; predicted
- Jag2 (Protein jagged-2): listed by NicheNet v1; predicted
- Ngf (Beta-nerve growth factor): listed by NicheNet v1; predicted
- Spp1 (Osteopontin): listed by NicheNet v1; predicted